# CTNND1
Type: protein
Organism: Homo sapiens
Identifier: O60716
Protein name: Catenin delta-1

Curated causal relations that act on it:
1. CSF1R (Macrophage colony-stimulating factor 1 receptor) stabilizes CTNND1 by phosphorylation at Tyr228 (YPGGSDNyGSLSRVT), Tyr904 (TKSLDNNySTPNERG).
  Evidence (PMID 21049007; Homo sapiens): In our study, CSF-1R induced the tyrosine phosphorylation of p120 Y904 and Y228 in a SRC-dependent manner ( xref ).
2. CSNK1A1 (Casein kinase I isoform alpha) up-regulates the activity of CTNND1 by phosphorylation at Ser269 (QVRVGGSsVDLHRFH).
  Evidence (PMID 24412065; Homo sapiens): Moreover, CK1α phosphorylates p120-catenin on Ser268 and Ser269, releasing this protein from the signalosome and facilitating the subsequent phosphorylation of cadherin and the disruption of this cadherin interaction with LRP5/6
3. SRC (Proto-oncogene tyrosine-protein kinase Src) up-regulates the activity of CTNND1 by phosphorylation at Tyr228 (YPGGSDNyGSLSRVT), Tyr296 (MGYDDLDyGMMSDYG), Tyr96 (QDHSHLLySTIPRMQ), Tyr257 (APSRQDVyGPQPQVR), Tyr302 (DYGMMSDyGTARRTG), Tyr112 (PGQIVETyTEEDPEG), Tyr291 (DDQRSMGyDDLDYGM), Tyr280 (HRFHPEPyGLEDDQR).
  Evidence (PMID 11382764; in vitro): Identification of Src phosphorylation sites in the catenin p120ctn.Using selected tyrosine to phenylalanine p120 mutants as dominant negative reagents, it may now be possible to selectively block events postulated to be dependent on p120 tyrosine phosphorylation.combinations of Tyr _ Phe mutations at residues 96, 112, 228, 257, 280, 291, 296, and 302
4. PTPRM (Receptor-type tyrosine-protein phosphatase mu) down-regulates the quantity of CTNND1 by dephosphorylation.
  Evidence (PMID 21998202; Homo sapiens): Specifically, RPTPμ dephosphorylated p120 catenin, subsequently leading to a lower level of cytoplasmic protein compared with that observed with the vector control and RPTPμ-CS.
5. SMURF1 (E3 ubiquitin-protein ligase SMURF1) down-regulates the activity of CTNND1 by monoubiquitination.
  Evidence (PMID 32010791; Canis lupus familiaris, MDCK cell): Upon TGFβ treatment, activated extracellular signal-regulated kinase 1/2 (ERK1/2) phosphorylates T900 of p120-catenin to promote its interaction with Smurf1 and subsequent monoubiquitination. TGFβ promotes monoubiquitination of p120-catenin through Smurf1 to induce junction dissociation.
6. CSNK1E (Casein kinase I isoform epsilon) down-regulates CTNND1 by phosphorylation at Ser268 (PQVRVGGsSVDLHRF).
  Evidence (PMID 3133391; Homo sapiens, T-lymphocyte): Moreover, in response to wnt3a, p120-catenin is phosphorylated at ser268, a modification dependent on ck1epsilon activity, which disrupts its interaction with e-cadherin and, subsequently, with lrp5/6, promoting the release of ck1epsilon/p120-catenin from the wnt receptor complex.
7. MAPK1 (Mitogen-activated protein kinase 1) down-regulates the activity of CTNND1 by phosphorylation at Thr906 (SLDNNYStPNERGDH).
  Evidence (PMID 32010791; Canis lupus familiaris, MDCK cell): Upon TGFβ treatment, activated extracellular signal-regulated kinase 1/2 (ERK1/2) phosphorylates T900 of p120-catenin to promote its interaction with Smurf1 and subsequent monoubiquitination. TGFβ promotes monoubiquitination of p120-catenin through Smurf1 to induce junction dissociation.
8. MAPK3 (Mitogen-activated protein kinase 3) down-regulates the activity of CTNND1 by phosphorylation at Thr906 (SLDNNYStPNERGDH).
  Evidence (PMID 32010791; Canis lupus familiaris, MDCK cell): Upon TGFβ treatment, activated extracellular signal-regulated kinase 1/2 (ERK1/2) phosphorylates T900 of p120-catenin to promote its interaction with Smurf1 and subsequent monoubiquitination. TGFβ promotes monoubiquitination of p120-catenin through Smurf1 to induce junction dissociation.
9. PRKACA (cAMP-dependent protein kinase catalytic subunit alpha) down-regulates CTNND1 by phosphorylation at Ser879 (LIDRNQKsDKKPDRE).
  Evidence (PMID 22798526; Homo sapiens, lung): We showed that pkc_ phosphorylation of p120 at serine (s)879 in response to thrombin or lipopolysaccharide challenge reduced p120 binding affinity for ve-cadherin and mediated aj disassembly secondary to ve-cadherin internalization
10. PRKCA (Protein kinase C alpha type) down-regulates the activity of CTNND1 by phosphorylation at Ser879 (LIDRNQKsDKKPDRE).
  Evidence (PMID 22798526; Homo sapiens): PKCα phosphorylation of p120 at S879 is a critical phospho-switch mediating disassociation of p120 from VE-cadherin that results in AJ disassembly. We surmised that PKCalpha may function to disrupt AJs by signaling dissociation of p120 from VE-cadherin.
11. PRKCE (Protein kinase C epsilon type) down-regulates CTNND1 by phosphorylation at Ser268 (PQVRVGGsSVDLHRF).
  Evidence (PMID 21251911; Homo sapiens): We find that ctnnd1/p120ctn phosphorylation at serine 268 (p-s268) occurs in a strictly pkc_-dependent manner,serine/threonine phosphorylation of p120-ctn has been reported to affect the integrity of ajs [12], [24] and [25]. Xia et al. (2003) reported that several residues (ser122, ser252, ser268, ser288, thr310, ser312, ser873, and thr910) in p120ctn can be either phosphorylated or dephosphorylated upon pkc activation
  Evidence (PMID 23542175; Homo sapiens, breast cancer cell, prostate gland cancer cell, lung cancer cell): We find that ctnnd1/p120ctn phosphorylation at serine 268 (p-s268) occurs in a strictly pkc_-dependent manner,serine/threonine phosphorylation of p120-ctn has been reported to affect the integrity of ajs [12], [24] and [25]. Xia et al. (2003) reported that several residues (ser122, ser252, ser268, ser288, thr310, ser312, ser873, and thr910) in p120ctn can be either phosphorylated or dephosphorylated upon pkc activation
12. EGFR (Epidermal growth factor receptor) acts, with unknown effect, on CTNND1 by phosphorylation at Tyr228 (YPGGSDNyGSLSRVT).
  Evidence (PMID 14996911; Homo sapiens, A-431 cell): In A431 cells, epidermal growth factor induced striking p120 phosphorylation at Y228. Y228-phosphorylated p120 localized to adherens junctions and lamellipodia, and was significantly enhanced in cells around the colony periphery.
13. GSK3B (Glycogen synthase kinase-3 beta) acts, with unknown effect, on CTNND1 by phosphorylation at Thr310 (GTARRTGtPSDPRRR), Ser252 (MEGYRAPsRQDVYGP).
  Evidence (PMID 12885254; in vitro): GSK3beta selectively phosphorylates p120 on S252 and T310 in Vitro